Left side:
- UDP-alpha-D-6-sulfoquinovose [UDP-6-sulfoquinovose(3−)]: CHEBI:60009; formula C15H21N2O19P2S, charge -3; SMILES O=c1ccn([C@@H]2O[C@H](COP(=O)([O-])OP(=O)([O-])O[C@H]3O[C@H](CS(=O)(=O)[O-])[C@@H](O)[C@H](O)[C@H]3O)[C@@H](O)[C@H]2O)c(=O)[nH]1
- a 1,2-diacyl-sn-glycerol [1,2-diacyl-sn-glycerol]: CHEBI:17815; formula C5H6O5R2, charge 0; SMILES [1*]C(=O)OC[C@H](CO)OC([2*])=O
Right side:
- a 6-sulfo-alpha-D-quinovosyldiacylglycerol [1,2-diacyl-3-(α-D-6-sulfoquinovosyl)-sn-glycerol(1−)]: CHEBI:131487; formula C11H15O12SR2, charge -1; SMILES *C(=O)OC[C@H](CO[C@H]1O[C@H](CS(=O)(=O)[O-])[C@@H](O)[C@H](O)[C@H]1O)OC(*)=O
- UDP [UDP(3−)]: CHEBI:58223; formula C9H11N2O12P2, charge -3; SMILES O=c1ccn([C@@H]2O[C@H](COP(=O)([O-])OP(=O)([O-])[O-])[C@@H](O)[C@H]2O)c(=O)[nH]1
- H(+) [hydron]: CHEBI:15378; formula H, charge 1; SMILES [H+]
Reaction SMILES (left to right): O=C1C=CN([C@@H]2O[C@H](COP(=O)([O-])OP(=O)([O-])O[C@H]3O[C@H](CS(=O)(=O)[O-])[C@@H](O)[C@H](O)[C@H]3O)[C@@H](O)[C@H]2O)C(=O)N1.[1*]C(=O)OC[C@H](CO)OC([2*])=O>>*C(=O)OC[C@H](CO[C@H]1O[C@H](CS(=O)(=O)[O-])[C@@H](O)[C@H](O)[C@H]1O)OC(*)=O.O=C1C=CN([C@@H]2O[C@H](COP(=O)([O-])OP(=O)([O-])[O-])[C@@H](O)[C@H]2O)C(=O)N1.[H+]
Status: approved, chemically balanced.

Enzymes curated in Swiss-Prot (1 proteins, 1 organisms):
- Arabidopsis thaliana (Mouse-ear cress): SQD2, Sulfoquinovosyl transferase SQD2 (Q8S4F6; experimental; PMID:11960029)

Literature: PMID:11960029

These participants make up RHEA:49468: UDP-alpha-D-6-sulfoquinovose + a 1,2-diacyl-sn-glycerol = a 6-sulfo-alpha-D-quinovosyldiacylglycerol + UDP + H(+)
Gene Ontology function: GO:0046510 UDP-sulfoquinovose:DAG sulfoquinovosyltransferase activity
Cross-references: MetaCyc RXN-1224; KEGG R06867
